Summary of retinoid pathway
The Effect of Metformin Treatment on CRBP-I Level and Cancer Development in the Liver of HBx Transgenic Mice. Jo-Heon Kim, et al. Korean J Physiol Pharmacol. 2013 Oct;17(5):455-461. PMC3823960, Fig. 6

The summary of retinoid pathway. TTR, transthyretin.

Candidate Homo sapiens genes, from OCR of the figure and alias matching: TTR, STRA6, LRAT, CYP26A1, CYP26B1, TGM2
